# signal-induced proliferation-associated 1 like protein 2
KEGG ortholog K17702
Symbol: SIPA1L2, SPAL2

## Pathways
- Rap1 signaling pathway (map04015)

## Genes in model organisms
- Homo sapiens (human): SIPA1L2
- Mus musculus (house mouse): Sipa1l2
- Rattus norvegicus (rat): Sipa1l2
- Danio rerio (zebrafish): sipa1l2a, sipa1l2b

## Cross-references
- GO: 0005096
